Schematic diagram illustrating that Eupafolin treatment induces downregulation of Bcl-2, and up-regulation of Bax and cleaved caspase 3 in EO771 cells
Eupafolin inhibits breast cancer cell proliferation and induces apoptosis by inhibiting the PI3K/Akt/mTOR pathway. Jiahui Wei, et al. Oncol Lett. 2021 Apr;21(4):332. PMC7933747, F6

Schematic diagram illustrating that Eupafolin treatment induces downregulation of Bcl-2, and up-regulation of Bax and cleaved caspase 3 in EO771 cells. Eupafolin changes PI3K signal transduction by dephosphorylating PI3K, Akt, and mTOR phosphorylation products, thereby leading to PI3K/Akt/mTOR downregulation, and the regulation of cell survival and apoptosis.

Text mining of the figure suggests these Homo sapiens genes: PIK3CA, PIK3CB, PIK3CD, PIK3CG, PIK3R3, PIK3R4, PIK3R5, PIK3R6, PIK3R1, PIK3R2, AKT1, AKT2, AKT3, MTOR, BCL2
